Notch1 signaling pathway involved in ischemic regulation of cell proliferation in adult rat brain SVZ
Involvement of Notch1 signaling in neurogenesis in the subventricular zone of normal and ischemic rat brain in vivo. XiaoMei Wang, et al. J Cereb Blood Flow Metab. ;29(10):1644-1654. PMC2810260, Figure 6

Schematic representation of Notch1 signaling pathway involved in ischemic regulation of cell proliferation in adult rat brain SVZ.

Candidate Homo sapiens genes, from OCR of the figure and alias matching: HES5, HES2, HES4, NOTCH4, HES1, NOTCH2, HES7, NOTCH3, NOTCH1, HES3, HES6
